SynGO synapse annotation of Stx1a
Organism: Rattus norvegicus
Type: Gene Ontology causal activity model
Rationale: Figures 3A,B,D,E: Presynaptically, the highest density of syntaxin-1 immunoreactivity in the presynaptic compartment was located at the plasma membrane of the AZ. Many gold particles were also observed attached to presynaptic vesicles. Figure 5 shows quantification of immune-gold particles at presynapse. 19/6/2018 Pim - Based on the known transmembrane topology of the protein, the "integral component of ... membrane" term was chosen.. Experimental description: M&M: Electron micrographs from RATS (n = 3) were obtained from asymmetric synapses (Schaffer collateral synapses) from the middle layer of stratum radiatum of the CA1 region of the hippocampus.

Annotated activities:
1. activity of Stx1a [PMID 26903802]
   occurs in: synaptic vesicle membrane (part of Schaffer collateral - CA1 synapse) [PMID 26903802]

Gene products: Stx1a